ModelSEED biochemistry: EC 1.17.3

17 reactions.

rxn20773 | retinene oxidase | H2O + NAD + CRPB-all-trans-Retinol <=> NADH + 4 H+ + Tretin M | EC 1.17.3.-; MetaCyc RETINAL-OXIDASE-RXN; also called retinal oxidase; retinal:oxygen oxidoreductase; not balanced as written (MI:R:-1|CI:2)
rxn02025 | 2-Amino-4-hydroxypteridine:oxygen oxidoreductase (7-hydroxylating) | O2 + Pterin => Isoxanthopterin | EC 1.17.3.1; KEGG R02816; not balanced as written (MI:H:-1/O:-1|CI:-1)
rxn20634 | pteridine oxidase | O2 + Pterin <=> Isoxanthopterin + UNKNOWN | EC 1.17.3.1; MetaCyc PTERIDINE-OXIDASE-RXN; also called 2-amino-4-hydroxypteridine:oxygen oxidoreductase (7-hydroxylating); not balanced as written (CPDFORMERROR)
rxn43151 | unnamed reaction | O2 + Pterin <=> UNKNOWN + CPD-19402 | EC 1.17.3.1; MetaCyc PTERIDINE-OXIDASE-RXN; not balanced as written (CPDFORMERROR)
rxn01298 | Hypoxanthine:oxygen oxidoreductase | H2O + O2 + HYXN => H2O2 + XAN | EC 1.17.3.2; KEGG R01769; Rhea 68012, 68013, 68014, 68015
rxn01524 | Xanthine:oxygen oxidoreductase | H2O + O2 + XAN => H2O2 + Urate | EC 1.17.3.2; KEGG R02107; MetaCyc XANTHINE-OXIDASE-RXN; Rhea 21132, 21133, 21134, 21135; also called Schardinger enzyme; hypoxanthine oxidase; hypoxanthine-xanthine oxidase; hypoxanthine:oxygen oxidoreductase
rxn07732 | 1-methylxanthine:oxygen oxidoreductase | H2O + O2 + 1-Methylxanthine => H2O2 + 1-Methyluric acid | EC 1.17.3.2; KEGG R07942
rxn07767 | 1,7-dimethylxanthine:oxygen oxidoreductase | H2O + O2 + Paraxanthine => H2O2 + 1,7-Dimethyluric acid | EC 1.17.3.2; KEGG R07977; MetaCyc RXN-11520; also called paraxanthine oxidase
rxn07768 | 3,7-dimethylxanthine:oxygen oxidoreductase | H2O + O2 + Theobromine => H2O2 + 3,7-Dimethyluric acid | EC 1.17.3.2; KEGG R07978; MetaCyc RXN-11519; also called theobromine oxidase
rxn07769 | 7-methylxanthine:oxygen oxidoreductase | H2O + O2 + 7-Methylxanthine => H2O2 + 7-Methyluric acid | EC 1.17.3.2; KEGG R07979; MetaCyc RXN-11521; also called 7-methylxanthine oxidase
rxn11763 | 6-mercaptopurin:oxygen oxidoreductase | 2 H2O + 2 O2 + Mercaptopurine <=> 2 H2O2 + 6-Thiourate | EC 1.17.3.2; KEGG R08235
rxn23046 | xanthine oxidase (superoxide-forming) | H2O + 2 O2 + RH <=> H+ + 2 O2- + Alcohols | EC 1.17.3.2; MetaCyc RXN-12615; not balanced as written (CI:-1)
rxn31882 | Hypoxanthine:oxygen oxidoreductase | H2O + O2 + HYXN => H2O2 + XAN | EC 1.17.3.2; KEGG R01769; Rhea 68012, 68013, 68014, 68015; obsolete duplicate of rxn01298
rxn32289 | Xanthine:oxygen oxidoreductase | H2O + O2 + XAN => H2O2 + Urate | EC 1.17.3.2; KEGG R02107; MetaCyc XANTHINE-OXIDASE-RXN; Rhea 21132, 21133, 21134, 21135; also called Schardinger enzyme; hypoxanthine oxidase; hypoxanthine-xanthine oxidase; hypoxanthine:oxygen oxidoreductase; obsolete duplicate of rxn01524, rxn32290
rxn32290 | Xanthine:oxygen oxidoreductase | H2O + O2 + XAN => H2O2 + Urate | EC 1.17.3.2; KEGG R02107; MetaCyc XANTHINE-OXIDASE-RXN; Rhea 21132, 21133, 21134, 21135; also called Schardinger enzyme; hypoxanthine oxidase; hypoxanthine-xanthine oxidase; hypoxanthine:oxygen oxidoreductase; obsolete duplicate of rxn01524, rxn32289
rxn04998 | 6-hydroxynicotinate:O2 oxidoreductase | H2O + O2 + 6-Hydroxynicotinate => H2O2 + 2,6-Dihydroxynicotinate | EC 1.17.3.3; KEGG R07221; MetaCyc RXN-7585; Rhea 22808, 22809, 22810, 22811; also called 6-hydroxynicotinate dehydrogenase; 6-hydroxynicotinate hydroxylase; 6-hydroxynicotinic acid dehydrogenase; 6-hydroxynicotinic acid hydroxylase
rxn44251 | unnamed reaction | O2 + 2 Juglone <=> 2 H+ + 2 3,5-Dihydroxy-1,4-naphthoquinone | EC 1.17.3.4; MetaCyc JUGLONE-3-MONOOXYGENASE-RXN; Rhea 18745, 18746, 18747, 18748